Organism: Polynucleobacter asymbioticus (strain DSM 18221 / CIP 109841 / QLW-P1DMWA-1) (Polynucleobacter necessarius subsp. asymbioticus)

Sub-pathway: CMP-3-deoxy-D-manno-octulosonate from 3-deoxy-D-manno-octulosonate and CTP
Step 1 of 1: 3-deoxy-manno-octulosonate cytidylyltransferase, gene kdsB (Pnuc_0282), UniProt A4SVI9, EC 2.7.7.38
  3-deoxy-alpha-D-manno-oct-2-ulosonate + CTP = CMP-3-deoxy-beta-D-manno-octulosonate + diphosphate [RHEA:23448]
  Location: Cytoplasm
  Function: Activates KDO (a required 8-carbon sugar) for incorporation into bacterial lipopolysaccharide in Gram-negative bacteria.
  Evidence for the pathway: by sequence model

Pathway: CMP-3-deoxy-D-manno-octulosonate biosynthesis (nucleotide-sugar biosynthesis) in Polynucleobacter asymbioticus (strain DSM 18221 / CIP 109841 / QLW-P1DMWA-1) (Polynucleobacter necessarius subsp. asymbioticus).
